Category: slc6
Organism: Homo sapiens
Source: Surfaceome, functional category of intercellular communication
Parent category: transporter

Members (19):
SLC6A1, SLC6A11, SLC6A12, SLC6A13, SLC6A14, SLC6A15, SLC6A16, SLC6A17, SLC6A18, SLC6A19, SLC6A2, SLC6A20, SLC6A3, SLC6A4, SLC6A5, SLC6A6, SLC6A7, SLC6A8, SLC6A9